Gluconeogenesis in Citrifermentans bemidjiense (strain ATCC BAA-1014 / DSM 16622 / JCM 12645 / Bem) (Geobacter bemidjiensis)

Class: Carbohydrate biosynthesis

Member: Fructose-1,6-bisphosphatase class 1, gene fbp (Gbem_2410), UniProt B5EFV5, EC 3.1.3.11
  beta-D-fructose 1,6-bisphosphate + H2O = beta-D-fructose 6-phosphate + phosphate [RHEA:11064]
  Cofactors: Mg(2+)
  Location: Cytoplasm
  Evidence for the pathway: by sequence model
Member: Glucose-6-phosphate isomerase, gene pgi (Gbem_3417), UniProt B5EBB8, EC 5.3.1.9
  alpha-D-glucose 6-phosphate = beta-D-fructose 6-phosphate [RHEA:11816]
  Location: Cytoplasm
  Evidence for the pathway: by sequence model
Member: Triosephosphate isomerase, gene tpiA (Gbem_2338), UniProt B5EF41, EC 5.3.1.1
  D-glyceraldehyde 3-phosphate = dihydroxyacetone phosphate [RHEA:18585]
  Location: Cytoplasm
  Evidence for the pathway: by sequence model
